Pathway figure: Mechanisms involved in tubuloglomerular feedback control of renal vascular tone
Paper: Molecular Mechanisms of Renal Blood Flow Autoregulation. Marilyn Burke, et al. Curr Vasc Pharmacol. 2014 Nov;12(6):845-858. PMC4416696, F3

Caption: Mechanisms involved in tubuloglomerular feedback control of renal vascular tone. Tubuloglomerular feedback is initiated when the filtered load of sodium chloride is increased to the macula densa resulting in increases of; sodium reabsorption via the sodium potassium 2 chloride exchanger (NaK2Cl), intracellular Na+, sodium potassium ATPase (NaK-ATPase) activity and intracellular Ca2+. These events trigger the release of ATP from the macula densa cells. ATP is converted to adenosine extracellularly and then acts on adenosine 1A receptors (A1AR) in the adjacent afferent arteriole to promote vasoconstriction. A1AR activates phospholipase C (PLC) via a GTP binding protein (Gi), the release of inositol trisphosphate (IP3) and diacylglycerol (DAG). The subsequent activation of cytosolic phospholipase A2, formation of arachidonic acid (AA) and 20-HETE, as well as activation of protein kinase C (PKC), alters transient receptor potential channel (TRPC) and large conductance calcium activated potassium channel (BK) activities resulting in depolarization and activation of voltage gated calcium channels (VGCC) and Ca2+ influx. The increase in intracellular Ca2+ initiates contraction of the afferent arteriole, reduction in glomerular capillary pressure and filtered sodium chloride load. Activation of the angiotensin II receptor type I (AT1R) stimulates a similar transduction pathway to that shown in (Fig. 2) for the myogenic response. In addition, ATP and angiotensin II have been shown to be positive modulators of tubuloglomerular feedback through activation of G-protein coupled receptors, specifically purinergic receptor 2X (P2X) and angiotensin 1 receptor (AT1) via Gq to modulate PLC activity.
